Organism: Thermotogales
Source: RegPrecise 3
Regulator type: RNA regulatory element
Genomes: Thermotoga sp. RQ2 (4 genes); Thermotoga maritima MSB8 (4 genes); Thermotoga neapolitana DSM 4359 (4 genes); Fervidobacterium nodosum Rt17-B1 (5 genes); Thermotoga petrophila RKU-1 (4 genes); Thermosipho melanesiensis BI429 (6 genes); Petrotoga mobilis SJ95 (2 genes); Thermotoga lettingae TMO (6 genes); Thermosipho africanus TCF52B (6 genes); Thermotogales bacterium TBF 19.5.1 (2 genes); Thermotoga naphthophila RKU-10 (4 genes)

Regulated gene orthologs, most conserved first:
- thi4 (Thiazole synthase Thi4): 9 of 11 genomes (TRQ2_0140, TM0787, CTN_1791, Fnod_1422, Tpet_0142, Tmel_1590, Tlet_1750, THA_1798, Tnap_0143)
- thiC (Thiamin biosynthesis protein ThiC): 9 of 11 genomes (TRQ2_0139, TM0788, CTN_1790, Fnod_1421, Tpet_0141, Tmel_1592, Tlet_1751, THA_1799, Tnap_0142)
- TM0789 (Xylose isomerase domain-containing protein): 9 of 11 genomes (TRQ2_0138, TM0789, CTN_1789, Fnod_1420, Tpet_0140, Tmel_1593, Tlet_1752, THA_1800, Tnap_0141)
- thiDN (Phosphomethylpyrimidine kinase (EC 2.7.4.7) / Thiamin-phosphate synthase ThiN (EC 2.5.1.3)): 9 of 11 genomes (TRQ2_0137, TM0790, CTN_1788, Fnod_1419, Tpet_0139, Tmel_1594, Tlet_1753, THA_1801, Tnap_0140)
- thiB (Thiamin ABC transporter, substrate-binding component): 6 of 11 genomes (Fnod_0311, Tmel_1807, Pmob_0008, Tlet_1299, THA_66, Kole_2154)
- thiP (Thiamin ABC transporter, transmembrane component): 5 of 11 genomes (Tmel_1808, Pmob_0007, Tlet_1300, THA_68, Kole_2153)

Regulog: TPP - Thermotogales
Biological process: Thiamine biosynthesis
Effector: Thiamine pyrophosphate
Regulator family: RF00059
